MNXR121644: RXN-2944.c

Reaction: L-alanine + (indol-3-yl)acetate + ATP = diphosphate + N-(indole-3-acetyl)-L-alanine + AMP
Mass and charge balanced.
Compounds:
- L-alanine (MNXM1105732; chebi:57972), C3H7NO2, charge 0, SMILES C[C@H]([NH3+])C(=O)[O-]
- (indol-3-yl)acetate (MNXM383; chebi:30854), C10H8NO2, charge -1, SMILES O=C([O-])CC1=CNC2=C1C=CC=C2
- ATP (MNXM3; chebi:30616), C10H12N5O13P3, charge -4, SMILES NC1=NC=NC2=C1N=CN2[C@@H]1O[C@H](COP(=O)([O-])OP(=O)([O-])OP(=O)([O-])[O-])[C@@H](O)[C@H]1O
- diphosphate (MNXM11; chebi:33019), HO7P2, charge -3, SMILES [H]OP(=O)([O-])OP(=O)([O-])[O-]
- N-(indole-3-acetyl)-L-alanine (MNXM726473; chebi:71672), C13H14N2O3, charge 0, SMILES C[C@H](NC(=O)CC1=CNC2=CC=CC=C12)C(=O)O
- AMP (MNXM728294; chebi:456215), C10H12N5O7P, charge -2, SMILES NC1=NC=NC2=C1N=CN2[C@@H]1O[C@H](COP(=O)([O-])[O-])[C@@H](O)[C@H]1O
EC numbers: 6.3; 6.3.-.-

The same reaction in each source database:
- MetaCyc RXN-2944: (indol-3-yl)acetate + L-alanine + ATP => H+ + (indol-3-yl)acetyl-L-alanine + AMP + diphosphate
- ModelSEED rxn23820 (RXN-2944.c): ATP + L-Alanine + Indoleacetate = PPi + AMP + 2 H+ + IAA-Ala
- ModelSEED rxn32549 (RXN-2944; rxn1116_p): ATP + L-Alanine + Indoleacetate = PPi + AMP + 2 H+ + IAA-Ala
